UDP-N-acetyl-alpha-D-glucosamine biosynthesis in Rhodopseudomonas palustris (strain BisB18)

Class: Nucleotide-sugar biosynthesis

Sub-pathway: N-acetyl-alpha-D-glucosamine 1-phosphate from alpha-D-glucosamine 6-phosphate (route II)
Step 2 of 2: Bifunctional protein GlmU, gene glmU (RPC_2605), UniProt Q214N1, EC 2.7.7.23, 2.3.1.157
  alpha-D-glucosamine 1-phosphate + acetyl-CoA = N-acetyl-alpha-D-glucosamine 1-phosphate + CoA + H(+) [RHEA:13725]
  N-acetyl-alpha-D-glucosamine 1-phosphate + UTP + H(+) = UDP-N-acetyl-alpha-D-glucosamine + diphosphate [RHEA:13509]
  Cofactors: Mg(2+)
  Location: Cytoplasm
  Function: Catalyzes the last two sequential reactions in the de novo biosynthetic pathway for UDP-N-acetylglucosamine (UDP-GlcNAc). The C-terminal domain catalyzes the transfer of acetyl group from acetyl coenzyme A to glucosamine-1-phosphate (GlcN-1-P) to produce N-acetylglucosamine-1-phosphate (GlcNAc-1-P), which is converted into UDP-GlcNAc by the transfer of uridine 5-monophosphate (from uridine 5-triphosphate), a reaction catalyzed by the N-terminal domain.
  Evidence for the pathway: by sequence model

Sub-pathway: UDP-N-acetyl-alpha-D-glucosamine from N-acetyl-alpha-D-glucosamine 1-phosphate
Step 1 of 1: Bifunctional protein GlmU, gene glmU (RPC_2605), UniProt Q214N1, EC 2.7.7.23, 2.3.1.157
  alpha-D-glucosamine 1-phosphate + acetyl-CoA = N-acetyl-alpha-D-glucosamine 1-phosphate + CoA + H(+) [RHEA:13725]
  N-acetyl-alpha-D-glucosamine 1-phosphate + UTP + H(+) = UDP-N-acetyl-alpha-D-glucosamine + diphosphate [RHEA:13509]
  Cofactors: Mg(2+)
  Location: Cytoplasm
  Function: Catalyzes the last two sequential reactions in the de novo biosynthetic pathway for UDP-N-acetylglucosamine (UDP-GlcNAc). The C-terminal domain catalyzes the transfer of acetyl group from acetyl coenzyme A to glucosamine-1-phosphate (GlcN-1-P) to produce N-acetylglucosamine-1-phosphate (GlcNAc-1-P), which is converted into UDP-GlcNAc by the transfer of uridine 5-monophosphate (from uridine 5-triphosphate), a reaction catalyzed by the N-terminal domain.
  Evidence for the pathway: by sequence model
